Organism: Homo sapiens
EC: 3.6.3.44

Transport:
Etoposide: Liver => Nucleus; transporter in Cell Membrane
Docetaxel: Cytosol => Extracellular Space; transporter in Cell Membrane
Erlotinib: Cytosol <=> Extracellular Space; transporter in Cell Membrane
Clopidogrel: Intestine, Epithelial Cell, Cytosol => Intestine; transporter in Intestine, Epithelial Cell, Cell Membrane
Mycophenolic acid glucuronide: Intestine, Epithelial Cell, Cytosol => Blood Vessel; transporter in Intestine, Epithelial Cell, Cell Membrane
Doxorubicin: Cytoplasm => Extracellular Space; transporter in Cell Membrane
Lamivudine: Cytoplasm => Extracellular Space; Lamivudine-monophosphate: Cytoplasm => Extracellular Space; transporter in Cell Membrane
Venlafaxine: Blood Vessel, Extracellular Space => Brain, Extracellular Space; transporter in Brain, Cell Membrane
Irinotecan: Liver, Cytoplasm => Extracellular Space; transporter in Liver, Hepatocyte, Cell Membrane
SN-38: Liver, Cytoplasm => Extracellular Space; transporter in Liver, Hepatocyte, Cell Membrane
Irinotecan: Extracellular Space => Liver, Cytoplasm; transporter in Liver, Hepatocyte, Cell Membrane
Vinblastine: Liver, Cytoplasm => Extracellular Space; transporter in Liver, Hepatocyte, Cell Membrane
Vincristine: Liver, Cytoplasm => Extracellular Space; transporter in Liver, Hepatocyte, Cell Membrane
Vinorelbine: Liver, Cytoplasm => Extracellular Space; transporter in Liver, Hepatocyte, Cell Membrane
Vindesine: Liver, Cytoplasm => Extracellular Space; transporter in Liver, Hepatocyte, Cell Membrane
Imatinib: Cytoplasm => Extracellular Space (Active); transporter in Cell Membrane
Aspirin: Cytoplasm => Extracellular Space (Active); transporter in Cell Membrane
Captopril: Membrane => Cytoplasm; transporter in Membrane
Captopril: Cell Membrane => Cytoplasm; transporter in Cell Membrane
Zidovudine: Cytoplasm => Extracellular Space; Zidovudine monophosphate: Cytoplasm => Extracellular Space (Active); transporter in Cell Membrane
Adenosine triphosphate [Cytosol] + Water [Cytosol] + Paclitaxel [Cytosol] => Adenosine diphosphate [Cytosol] + Phosphate [Cytosol] + Paclitaxel [Extracellular Space]; enzyme in Cell Membrane
Docetaxel [Cytosol] + Water [Cytosol] + Adenosine triphosphate [Cytosol] => Docetaxel [Cytosol] + Phosphate [Cytosol] + Adenosine diphosphate [Cytosol]; enzyme in Cell Membrane
Vinblastine [Cytosol] + Water [Cytosol] + Adenosine triphosphate [Cytosol] => Vinblastine [Extracellular Space] + Phosphate [Cytosol] + Adenosine diphosphate [Cytosol]; enzyme in Cell Membrane
Vindesine [Cytosol] + Adenosine triphosphate [Cytosol] + Water [Cytosol] => Vindesine [Extracellular Space] + Adenosine diphosphate [Cytosol] + Phosphate [Cytosol]; enzyme in Cell Membrane
Vinorelbine [Cytosol] + Adenosine triphosphate [Cytosol] + Water [Cytosol] => Vinorelbine [Extracellular Space] + Adenosine diphosphate [Cytosol] + Phosphate [Cytosol]; enzyme in Cell Membrane
Vincristine [Cytosol] + Adenosine triphosphate [Cytosol] + Water [Cytosol] => Vincristine [Extracellular Space] + Adenosine diphosphate [Cytosol] + Phosphate [Cytosol]; enzyme in Cell Membrane
Irinotecan [Liver, Cytoplasm] + Water [Liver, Cytoplasm] + Adenosine triphosphate [Liver, Cytoplasm] => Irinotecan [Extracellular Space] + Phosphate [Liver, Cytoplasm] + Adenosine diphosphate [Liver, Cytoplasm]; enzyme in Liver, Hepatocyte, Cell Membrane
SN-38 [Liver, Cytoplasm] + Water [Liver, Cytoplasm] + Adenosine triphosphate [Liver, Cytoplasm] => SN-38 [Extracellular Space] + Phosphate [Liver, Cytoplasm] + Adenosine diphosphate [Liver, Cytoplasm]; enzyme in Liver, Hepatocyte, Cell Membrane
Etoposide [Liver, Cytoplasm] + Water [Liver, Cytoplasm] + Adenosine triphosphate [Liver, Cytoplasm] => Etoposide [Extracellular Space] + Phosphate [Liver, Cytoplasm] + Adenosine diphosphate [Liver, Cytoplasm]; enzyme in Liver, Hepatocyte, Cell Membrane
Erlotinib [Cell Membrane] + Water [Cytoplasm] + Adenosine triphosphate [Cytoplasm] <=> Erlotinib [Cell Membrane] + Phosphate [Cytoplasm] + Adenosine diphosphate [Cytoplasm]; enzyme in Cell Membrane
Clopidogrel [Extracellular Space] + Water [Intestine, Epithelial Cell] + Adenosine triphosphate [Intestine, Epithelial Cell] => Clopidogrel [Intestine, Epithelial Cell] + Adenosine diphosphate [Intestine, Epithelial Cell] + Phosphate [Intestine, Epithelial Cell]; enzyme in Intestine, Epithelial Cell, Cell Membrane
Acetaminophen glucuronide [Liver, Cytoplasm] + Water [Liver, Cytoplasm] + Adenosine triphosphate [Liver, Cytoplasm] => Acetaminophen glucuronide [Extracellular Space] + Phosphate [Liver, Cytoplasm] + Adenosine diphosphate [Liver, Cytoplasm]; enzyme in Liver, Hepatocyte, Cell Membrane
Paracetamol sulfate [Cytoplasm] + Water [Cytoplasm] + Adenosine triphosphate [Cytoplasm] => Paracetamol sulfate [Extracellular Space] + Phosphate [Cytoplasm] + Adenosine diphosphate [Cytoplasm]; enzyme in Liver, Hepatocyte, Cell Membrane
Mycophenolic acid glucuronide [Liver, Cytoplasm] + Water [Liver, Cytoplasm] + Adenosine triphosphate [Liver, Cytoplasm] => Mycophenolic acid glucuronide [Extracellular Space] + Phosphate [Liver, Cytoplasm] + Adenosine diphosphate [Liver, Cytoplasm]; enzyme in Liver, Hepatocyte, Cell Membrane
Doxorubicin [Liver, Cytoplasm] + Water [Liver, Cytoplasm] + Adenosine triphosphate [Liver, Cytoplasm] => Doxorubicin [Extracellular Space] + Phosphate [Liver, Cytoplasm] + Adenosine diphosphate [Liver, Cytoplasm]; enzyme in Liver, Hepatocyte, Cell Membrane
Lamivudine [Cytoplasm] + Water [Cytoplasm] + Adenosine triphosphate [Cytoplasm] => Lamivudine [Extracellular Space] + Phosphate [Cytoplasm] + Adenosine diphosphate [Cytoplasm]; enzyme in Cell Membrane
Lamivudine-monophosphate [Cytoplasm] + Water [Cytoplasm] + Adenosine triphosphate [Cytoplasm] => Lamivudine-monophosphate [Extracellular Space] + Phosphate [Cytoplasm] + Adenosine diphosphate [Cytoplasm]; enzyme in Cytoplasm

Function:
Energy-dependent efflux pump responsible for decreased drug accumulation in multidrug-resistant cells

Enzyme or complex: Multidrug resistance protein 1 (ABCB1, UniProt P08183)